Organism: Homo sapiens
Source: UniProt family, family

Members (3):
- CCS, SOD1, SOD3

Category: Cu-Zn superoxide dismutase